RPS6KA6
Organism: Homo sapiens
Identifier: Q9UK32
Protein name: Ribosomal protein S6 kinase alpha-6

Regulation collected from pathway and interaction resources:
1. RPS6KA6 (Ribosomal protein S6 kinase alpha-6) activates RPS6KA6 [HINT, SIGNOR; PMID 34261798, 15632195]
2. HNF4A (Hepatocyte nuclear factor 4-alpha) acts on RPS6KA6 [SPIKE; PMID 15615695]
3. MAPK3 (Mitogen-activated protein kinase 3) activates RPS6KA6 [HINT, KEGG-MEDICUS, Wang; PMID 32707033]
4. Signalling regulators without a cited paper, each activates RPS6KA6: EPHB2, MAPK4, MAPK7 [KEGG]; MAPK1 [KEGG, KEGG-MEDICUS, Wang]
5. AR (Androgen receptor) regulates transcription of RPS6KA6 [HTRIdb; PMID 20610535]
6. Phosphorylation at Ser232 by RPS6KA6 [PhosphoSite, SIGNOR; PMID 15632195]

Intercellular roles and location: intracellular, receptor